ADRA2A mutation
KEGG variant 150v1, Homo sapiens
Type: Loss of function
Gene: ADRA2A  alpha-2A adrenergic receptor

## Variations
* mutations; OmimVar: 104210

## Networks
* Neuroactive ligand signaling (nt06544)

## Diseases
* Familial partial lipodystrophy (H00420)

## References
* Garg A et al. Whole-exome sequencing identifies ADRA2A mutation in atypical familial partial lipodystrophy. JCI Insight 1:e86870 (2016) doi:10.1172/jci.insight.86870
